UMP biosynthesis via de novo pathway in Mycolicibacterium vanbaalenii (strain DSM 7251 / JCM 13017 / BCRC 16820 / KCTC 9966 / NRRL B-24157 / PYR-1) (Mycobacterium vanbaalenii)

Class: Pyrimidine metabolism

Sub-pathway: (S)-dihydroorotate from bicarbonate
Step 1 of 3: Carbamoyl phosphate synthase large chain, gene carB (Mvan_2664), UniProt A1T8H1, EC 6.3.4.16, 6.3.5.5
  hydrogencarbonate + L-glutamine + 2 ATP + H2O = carbamoyl phosphate + L-glutamate + 2 ADP + phosphate + 2 H(+) [RHEA:18633]
  hydrogencarbonate + NH4(+) + 2 ATP = carbamoyl phosphate + 2 ADP + phosphate + 2 H(+) [RHEA:18029]
  Cofactors: Mg(2+), Mn(2+)
  Function: Large subunit of the glutamine-dependent carbamoyl phosphate synthetase (CPSase). CPSase catalyzes the formation of carbamoyl phosphate from the ammonia moiety of glutamine, carbonate, and phosphate donated by ATP, constituting the first step of 2 biosynthetic pathways, one leading to arginine and/or urea and the other to pyrimidine nucleotides. The large subunit (synthetase) binds the substrates ammonia (free or transferred from glutamine from the small subunit), hydrogencarbonate and ATP and carries out an ATP-coupled ligase reaction, activating hydrogencarbonate by forming carboxy phosphate which reacts with ammonia to form carbamoyl phosphate.
  Evidence for the pathway: by sequence model
Step 2 of 3: Aspartate carbamoyltransferase catalytic subunit, gene pyrB (Mvan_2660), UniProt A1T8G7, EC 2.1.3.2
  carbamoyl phosphate + L-aspartate = N-carbamoyl-L-aspartate + phosphate + H(+) [RHEA:20013]
  Evidence for the pathway: by sequence model

Sub-pathway: orotate from (S)-dihydroorotate (quinone route)
Step 1 of 1: Dihydroorotate dehydrogenase (quinone), gene pyrD (Mvan_3487), UniProt A1TAT2, EC 1.3.5.2
  (S)-dihydroorotate + a quinone = orotate + a quinol [RHEA:30187]
  Cofactors: FMN
  Location: Cell membrane; Peripheral membrane protein
  Evidence for the pathway: by sequence model

Sub-pathway: UMP from orotate
Step 2 of 2: Orotidine 5'-phosphate decarboxylase, gene pyrF (Mvan_2665), UniProt A1T8H2, EC 4.1.1.23
  orotidine 5'-phosphate + H(+) = UMP + CO2 [RHEA:11596]
  Evidence for the pathway: by sequence model
